An enzyme

[Reaction]
  3'-phosphoadenylyl sulfate + H2O = adenosine 3',5'-bisphosphate + sulfate

[Reactions in KEGG]
  3'-Phosphoadenylyl sulfate + H2O <=> Sulfate + Adenosine 3',5'-bisphosphate (R00507)

[Substrates]
  3'-phosphoadenylyl sulfate; H2O

[Products]
  adenosine 3',5'-bisphosphate; sulfate

[Pathways]
  Purine metabolism (map00230)
  Sulfur metabolism (map00920)
  Metabolic pathways (map01100)

The enzyme described above: phosphoadenylylsulfatase
EC 3.6.2.2
Class: Hydrolases > Acting on acid anhydrides > In sulfonyl-containing anhydrides
Systematic name: 3'-phosphoadenylyl-sulfate sulfohydrolase
Also called: 3-phosphoadenylyl sulfatase; 3-phosphoadenosine 5-phosphosulfate sulfatase; PAPS sulfatase; 3'-phosphoadenylylsulfate sulfohydrolase

[Comment]
  Requires Mn2+.

[History]
  EC 3.6.2.2 created 1972

[References]
  BALASUBRAMANIAN AS and BACHHAWAT BK. Enzymic degradation of active sulphate. Biochim Biophys Acta 59:389-97 (1962) PMID:13864264
